Isoleucyl-tRNA synthetase (ileS, PA4560); also called Isoleucine--tRNA ligase, IleRS

Organism: Pseudomonas aeruginosa PAO1
Location: Cytoplasm
General function: Involved in nucleotide binding
Specific function: Catalyzes the attachment of isoleucine to tRNA(Ile). As IleRS can inadvertently accommodate and process structurally similar amino acids such as valine, to avoid such errors it has two additional distinct tRNA(Ile)-dependent editing activities. One activity is designated as 'pretransfer' editing and involves the hydrolysis of activated Val-AMP. The other activity is designated 'posttransfer' editing and involves deacylation of mischarged Val-tRNA(Ile)

Reactions:
Adenosine triphosphate + L-Isoleucine + tRNA(Ile) <=> Adenosine monophosphate + L-Isoleucyl-tRNA(Ile) + Pyrophosphate
L-Isoleucine + Adenosine triphosphate + Hydrogen ion + tRNA(Ile) => L-Isoleucyl-tRNA(Ile) + Adenosine monophosphate + Pyrophosphate
a tRNAile + L-isoleucine + ATP + H+ => an L-isoleucyl-[tRNAile] + AMP + diphosphate

Pathways:
Aminoacyl-tRNA biosynthesis (pae00970); Valine, leucine and isoleucine biosynthesis (pae00290)

Metabolites:
Adenosine monophosphate; Adenosine triphosphate; Hydrogen ion; L-Isoleucine; Pyrophosphate

Gene Ontology:
Component: cell part; cytoplasm; intracellular part
Function: adenyl nucleotide binding; adenyl ribonucleotide binding; aminoacyl-tRNA ligase activity; ATP binding; binding; catalytic activity; isoleucine-tRNA ligase activity; ligase activity; ligase activity, forming aminoacyl-tRNA and related compounds; ligase activity, forming carbon-oxygen bonds; nucleoside binding; nucleotide binding; purine nucleoside binding
Process: biosynthetic process; cellular macromolecule biosynthetic process; cellular macromolecule metabolic process; isoleucyl-tRNA aminoacylation; macromolecule biosynthetic process; macromolecule metabolic process; metabolic process; ncRNA metabolic process; RNA metabolic process; translation; tRNA aminoacylation; tRNA aminoacylation for protein translation; tRNA metabolic process